LRP4, low density lipoprotein receptor-related protein 4 (Homo sapiens)
============================================================

Lipid-related gene in the LIPID MAPS Proteome Database (LMP006691). Gene ID 4038. UniProt O75096.

Synonyms: CLSS; LRP-4; LRP10; MEGF7; SOST2
Map Location: 11p11.2
Summary: This gene encodes a member of the low-density lipoprotein receptor-related protein family. The encoded protein may be a regulator of Wnt signaling. Mutations in this gene are associated with Cenani-Lenz syndrome. [provided by RefSeq, May 2010]
Reactome pathways: ECM proteoglycans; Extracellular matrix organization
GO function: calcium ion binding (IEA); receptor tyrosine kinase binding (ISS); scaffold protein binding (ISS)
GO process: Wnt signaling pathway (IEA); dendrite morphogenesis (ISS); dorsal/ventral pattern formation (IEA); embryonic digit morphogenesis (IEA); endocytosis (IEA); extracellular matrix organization (TAS); hair follicle development (IEA); kidney development (IDA); limb development (IDA); negative regulation of axonogenesis (ISS); negative regulation of canonical Wnt signaling pathway (IMP); negative regulation of ossification (IMP); odontogenesis of dentin-containing tooth (IEA); positive regulation of presynaptic membrane organization (ISS); postsynaptic membrane assembly (ISS); presynaptic membrane assembly (ISS); protein heterotetramerization (ISS); proximal/distal pattern formation (IEA); regulation of protein phosphorylation (IEA); skeletal muscle acetylcholine-gated channel clustering (ISS); synapse organization (ISS); synaptic growth at neuromuscular junction (ISS)
GO component: cell surface (IDA); dendrite (ISS); integral component of membrane (IEA); neuromuscular junction (ISS); neuronal cell body (ISS); postsynaptic density (ISS); synaptic membrane (ISS)
Domains: Complement Clr-like EGF domain; EGF-like calcium-binding domain; EGF-like calcium-binding, conserved site; EGF-like, conserved site; EGF-type aspartate/asparagine hydroxylation site; Epidermal growth factor-like domain; Insulin-like growth factor binding protein, N-terminal; LDLR class B repeat; Low-density lipoprotein (LDL) receptor class A repeat; Low-density lipoprotein (LDL) receptor class A, conserved site; Six-bladed beta-propeller, TolB-like